Pathway figure: Hypothetic model for TGF-Beta-regulated KLF4 proteolysis
Paper: Regulation of Krüppel-like Factor 4 by the Anaphase Promoting Complex Pathway Is Involved in TGF-β Signaling. Dong Hu, et al. J Biol Chem. 2011 Mar 4;286(9):6890-6901. PMC3044944, F6
Candidate Homo sapiens genes, from OCR of the figure and alias matching: SMAD2, SMAD3, CDH1, APC, KLF4

Caption: Hypothetic model for TGF-β-regulated KLF4 proteolysis.
